Pathway figure: The exosome biogenesis and secretion pathway
Paper: Plasmonic Nanostructures for Exosome Biosensing: Enabling High-Sensitivity Diagnostics. Seungah Lee, et al. Nanomaterials (Basel). 2025 Aug;15(15). PMC12348312, F1

Caption: Schematic illustration of the exosome biogenesis and secretion pathway. Created with BioRender.com under an authorized license
